Equation: (2E,6E)-farnesol + ATP = (2E,6E)-farnesyl phosphate + ADP + H(+)
Left side:
- (2E,6E)-farnesol [(2-trans,6-trans)-farnesol]: CHEBI:16619; formula C15H26O, charge 0; SMILES CC(C)=CCC/C(C)=C/CC/C(C)=C/CO
- ATP [ATP(4−)]: CHEBI:30616; formula C10H12N5O13P3, charge -4; SMILES Nc1ncnc2c1ncn2[C@@H]1O[C@H](COP(=O)([O-])OP(=O)([O-])OP(=O)([O-])[O-])[C@@H](O)[C@H]1O
Right side:
- (2E,6E)-farnesyl phosphate [(2E,6E)-farnesyl monophosphate(2−)]: CHEBI:88226; formula C15H25O4P, charge -2; SMILES CC(C)=CCC/C(C)=C/CC/C(C)=C/COP(=O)([O-])[O-]
- ADP [ADP(3−)]: CHEBI:456216; formula C10H12N5O10P2, charge -3; SMILES Nc1ncnc2c1ncn2[C@@H]1O[C@H](COP(=O)([O-])OP(=O)([O-])[O-])[C@@H](O)[C@H]1O
- H(+) [hydron]: CHEBI:15378; formula H, charge 1; SMILES [H+]
Reaction SMILES (left to right): CC(C)=CCC/C(C)=C/CC/C(C)=C/CO.NC1=NC=NC2=C1N=CN2[C@@H]1O[C@H](COP(=O)([O-])OP(=O)([O-])OP(=O)([O-])[O-])[C@@H](O)[C@H]1O>>CC(C)=CCC/C(C)=C/CC/C(C)=C/COP(=O)([O-])[O-].NC1=NC=NC2=C1N=CN2[C@@H]1O[C@H](COP(=O)([O-])OP(=O)([O-])[O-])[C@@H](O)[C@H]1O.[H+]
Status: approved, chemically balanced.

Enzymes curated in Swiss-Prot (1 proteins, 1 organisms):
- Arabidopsis thaliana (Mouse-ear cress): FOLK (Q67ZM7; physiological direction left-to-right; experimental; PMID:21395888)

Literature: PMID:21395888

Enzyme classification: EC 2.7.1.216, farnesol kinase
Cross-references: MetaCyc RXN-12304
Rhea entry RHEA:61656.
